PKD1L1 (Homo sapiens): relations recorded in Comparative Toxicogenomics Database
Gene-to-gene relations here were derived automatically, often by joining two papers through a shared chemical. They need not mean that one gene acts on the other.

PKD1L1 has its state changed by CXCL8 [PMID 25435355, 28238931]; HSPA1A [PMID 25435355, 31730894].
PKD1L1 is affected by Aflatoxin B2 alpha [PMID 30157460]; CGP 52608 [PMID 28238834]; FR900359 [PMID 37730182]; Licochalcone B [PMID 33647349]; N(alpha)-methyl-L-tryptophan [PMID 31054353]; O-methyleugenol [PMID 32234424]; aflatoxin B1 [PMID 30157460]; aristolochic acid A [PMID 33212167]; benzo[a]pyrene [PMID 25435355, 27901495, 30157460]; benzo[e]pyrene [PMID 30157460]; bisphenol A [PMID 31601247]; doxorubicin [PMID 29803840]; endosulfan [PMID 26722802]; fulvestrant [PMID 31601247]; maleic acid [PMID 28392987]; methapyrilene [PMID 30157460]; paracetamol [PMID 22230336, 33387578].
PKD1L1 is in a complex with RORA.